# autonomous glycyl radical cofactor
KEGG ortholog K06866
Symbol: grcA

## Genes in model organisms
Escherichia coli K-12 MG1655: grcA
